Ortholog: progesterone 11alpha-monooxygenase
KEGG ortholog K28734
Symbol: CYP68L
EC: 1.14.14.197
